SLC6A6 (Homo sapiens): relations recorded in Recon X
These relations were computed from reaction records, so a cited paper may support only one of the underlying steps.

SLC6A6 catalyses a step that follows the step catalysed by ACP2 [PMID 3741411, 6884990, 8010975, 10884298, 12239217, 12543708 and 2 more]; ACP3 [PMID 3741411, 6884990, 8010975, 10884298, 12239217, 12543708 and 2 more]; ACP5 [PMID 3741411, 6884990, 8010975, 10884298, 12239217, 12543708 and 2 more]; ACP6 [PMID 3741411, 6884990, 8010975, 10884298, 12239217, 12543708 and 2 more]; ALPG [PMID 3741411, 6884990, 8010975, 10884298, 12239217, 12543708 and 2 more]; ALPI [PMID 3741411, 6884990, 8010975, 10884298, 12239217, 12543708 and 2 more]; ALPL [PMID 3741411, 6884990, 8010975, 10884298, 12239217, 12543708 and 2 more]; ALPP [PMID 3741411, 6884990, 8010975, 10884298, 12239217, 12543708 and 2 more]; ATP1A1 [PMID 1324004, 2206910, 2430951, 2477373, 2559024, 2838329 and 18 more]; ATP1A2 [PMID 1324004, 2206910, 2430951, 2477373, 2559024, 2838329 and 18 more]; ATP1A3 [PMID 1324004, 2206910, 2430951, 2477373, 2559024, 2838329 and 18 more]; ATP1A4 [PMID 1324004, 2206910, 2430951, 2477373, 2559024, 2838329 and 18 more]; ATP1B1 [PMID 1324004, 2206910, 2430951, 2477373, 2559024, 2838329 and 18 more]; ATP1B2 [PMID 1324004, 2206910, 2430951, 2477373, 2559024, 2838329 and 18 more]; ATP1B3 [PMID 1324004, 2206910, 2430951, 2477373, 2559024, 2838329 and 18 more]; ATP1B4 [PMID 1324004, 2206910, 8833915, 9159180, 10456317, 12719981 and 4 more]; BAAT [PMID 8010975, 10884298, 11980911, 12719981]; CLTRN [PMID 8010975, 12719981, 15632147, 18195088, 18400692, 19184091 and 1 more]; GAD1 [PMID 8010975, 12719981]; GAD2 [PMID 8010975, 12719981]; LPO [PMID 1324004, 2206910, 10753880, 12719981, 15166008, 16956961 and 2 more]; RRM1 [PMID 1324004, 2206910, 8010975, 12719981, 14722772, 15166008 and 3 more]; RRM2 [PMID 1324004, 2206910, 8010975, 12719981, 14722772, 15166008 and 3 more]; RRM2B [PMID 1324004, 2206910, 8010975, 12719981, 14722772, 15166008 and 3 more]; SLC10A2 [PMID 6469982, 7592981, 8010975, 8132774, 9109432, 12719981 and 2 more].
SLC6A6 catalyses a step that follows the step catalysed by SLC12A1 [PMID 1324004, 2206910, 7629105, 8010975, 8640224, 10617769 and 7 more]; SLC12A3 [PMID 8010975, 8528245, 8670281, 8812482, 12719981, 12739168]; SLC12A4 [PMID 1324004, 2206910, 8010975, 8663127, 10187864, 10347194 and 11 more]; SLC12A5 [PMID 1324004, 2206910, 8010975, 8663127, 10187864, 10347194 and 11 more]; SLC12A6 [PMID 1324004, 2206910, 8010975, 8663127, 10187864, 10347194 and 11 more]; SLC12A7 [PMID 1324004, 2206910, 8010975, 8663127, 10187864, 10347194 and 11 more]; SLC13A1 [PMID 1324004, 2206910, 8010975, 10811962, 11161786, 12719981 and 4 more]; SLC13A2 [PMID 1324004, 2206910, 8010975, 8946005, 8967342, 12177002 and 6 more]; SLC13A3 [PMID 1324004, 2206910, 8010975, 10099705, 10794676, 12719981 and 4 more]; SLC13A4 [PMID 1324004, 2206910, 8010975, 10535998, 12719981, 15166008 and 4 more]; SLC13A5 [PMID 1324004, 2206910, 8010975, 8946005, 8967342, 12177002 and 6 more]; SLC17A1 [PMID 1324004, 2206910, 8010975, 8815811, 12719981, 12750889 and 6 more]; SLC17A2 [PMID 1324004, 2206910, 8010975, 8815811, 12719981, 12750889 and 6 more]; SLC17A3 [PMID 1324004, 2206910, 8010975, 8815811, 12719981, 12750889 and 6 more]; SLC17A4 [PMID 1324004, 2206910, 8010975, 8815811, 12719981, 12750889 and 6 more]; SLC1A1 [PMID 8010975, 12719981, 14530974]; SLC1A2 [PMID 8010975, 12719981, 14530974]; SLC1A4 [PMID 8010975, 11824937, 12719981, 14502423, 14530974]; SLC1A5 [PMID 8010975, 12719981, 14530974]; SLC1A6 [PMID 8010975, 12719981, 14530974]; SLC1A7 [PMID 8010975, 12719981, 14530974]; SLC20A1 [PMID 1324004, 2206910, 8010975, 8815811, 12719981, 12750889 and 6 more]; SLC22A5 [PMID 8010975, 10747860, 10891391, 10930503, 11133652, 11325958 and 2 more]; SLC23A1 [PMID 1324004, 2206910, 8010975, 10471399, 10556483, 10556521 and 10 more]; SLC24A2 [PMID 1324004, 2206910, 8010975, 9478004, 10484410, 10662833 and 8 more].
SLC6A6 catalyses a step that follows the step catalysed by SLC24A3 [PMID 1324004, 2206910, 8010975, 9478004, 10484410, 10662833 and 8 more]; SLC25A20 [PMID 8010975, 10823827, 12719981]; SLC27A2 [PMID 1324004, 2206910, 8010975, 10479480, 12719981, 12856180 and 5 more]; SLC27A3 [PMID 1324004, 2206910, 8010975, 9878842, 12719981, 12856180 and 5 more]; SLC27A4 [PMID 1324004, 2206910, 8010975, 9878842, 12719981, 12856180 and 5 more]; SLC27A5 [PMID 1324004, 2206910, 8010975, 10479480, 12719981, 12856180 and 5 more]; SLC28A2 [PMID 8010975, 12719981, 12856181]; SLC28A3 [PMID 8010975, 12719981, 12856181]; SLC32A1 [PMID 1324004, 2206910, 12750892, 15166008, 15383652, 16956961 and 2 more]; SLC34A2 [PMID 1324004, 2206910, 8010975, 8815811, 12719981, 12750889 and 6 more]; SLC34A3 [PMID 1324004, 2206910, 8010975, 8815811, 12719981, 12750889 and 6 more]; SLC36A1 [PMID 8010975, 12719981, 15345686, 17123464, 18195088, 18400692 and 1 more]; SLC38A1 [PMID 1348489, 1376926, 7534987, 8010975, 8954799, 10391915 and 11 more]; SLC38A2 [PMID 1348489, 7534987, 8010975, 8954799, 10747860, 10891391 and 9 more]; SLC38A3 [PMID 1324004, 2206910, 8010975, 10823827, 12719981, 12845534 and 4 more]; SLC38A4 [PMID 1348489, 1376926, 7534987, 8010975, 8954799, 10391915 and 11 more]; SLC38A5 [PMID 1324004, 2206910, 8010975, 10823827, 12719981, 12845534 and 4 more]; SLC3A1 [PMID 8010975, 12719981, 14770310]; SLC3A2 [PMID 1348489, 1376926, 7534987, 8010975, 8954799, 10391915 and 11 more]; SLC4A1 [PMID 1324004, 2206910, 11302728, 12027221, 12719981, 14722772 and 4 more]; SLC4A10 [PMID 1324004, 2206910, 8010975, 10362779, 12719981, 14722772 and 5 more]; SLC4A2 [PMID 1324004, 2206910, 11302728, 12027221, 12719981, 14722772 and 4 more]; SLC4A7 [PMID 1324004, 2206910, 8010975, 9235899, 9651366, 10347222 and 14 more]; SLC4A8 [PMID 1324004, 2206910, 8010975, 10362779, 12719981, 14722772 and 5 more]; SLC4A9 [PMID 1324004, 2206910, 8010975, 9235899, 9651366, 10347222 and 14 more].
SLC6A6 catalyses a step that follows the step catalysed by SLC5A1 [PMID 1324004, 1372904, 2206910, 2490366, 7537337, 7789985 and 18 more]; SLC5A10 [PMID 1324004, 1372904, 1415574, 2206910, 7537337, 7789985 and 11 more]; SLC5A11 [PMID 1324004, 1372904, 2206910, 7537337, 7789985, 8010975 and 9 more]; SLC5A12 [PMID 1324004, 1372904, 1415574, 2206910, 7537337, 7789985 and 11 more]; SLC5A2 [PMID 1324004, 1372904, 1415574, 2206910, 7537337, 7789985 and 11 more]; SLC5A3 [PMID 1324004, 1372904, 1415574, 2206910, 2490366, 7537337 and 22 more]; SLC5A5 [PMID 1324004, 1372904, 2206910, 2490366, 7537337, 7789985 and 16 more]; SLC5A7 [PMID 1324004, 2206910, 8010975, 11027560, 11068039, 12675135 and 5 more]; SLC5A9 [PMID 1324004, 1372904, 1415574, 2206910, 7537337, 7789985 and 12 more]; SLC6A1 [PMID 1324004, 2206910, 8010975, 12719981, 15166008, 16956961 and 2 more]; SLC6A11 [PMID 1324004, 2206910, 8010975, 12719981, 15166008, 16956961 and 2 more]; SLC6A12 [PMID 1324004, 2206910, 8010975, 12719981, 15166008, 16956961 and 2 more]; SLC6A13 [PMID 1324004, 2206910, 8010975, 12719981, 15166008, 16956961 and 2 more]; SLC6A14 [PMID 1348489, 1376926, 7534987, 8010975, 8954799, 10391915 and 13 more]; SLC6A2 [PMID 1324004, 2206910, 8010975, 12719981, 15166008, 16956961 and 2 more]; SLC6A20 [PMID 8010975, 12719981, 15632147, 18195088, 18400692, 19184091 and 1 more]; SLC6A3 [PMID 1324004, 2206910, 8010975, 12719981, 15166008, 16956961 and 2 more]; SLC6A4 [PMID 1324004, 2206910, 8010975, 12719981, 15166008, 16956961 and 2 more]; SLC6A5 [PMID 1324004, 2206910, 8010975, 12719981, 15166008, 16956961 and 2 more]; SLC6A7 [PMID 1324004, 2206910, 8010975, 12719981, 15166008, 16956961 and 2 more]; SLC6A8 [PMID 1324004, 2206910, 8010975, 12719981, 15166008, 16956961 and 2 more]; SLC7A1 [PMID 1348489, 1376926, 7534987, 8010975, 8954799, 10391915 and 11 more]; SLC7A2 [PMID 1348489, 1376926, 7534987, 8010975, 8954799, 10391915 and 11 more]; SLC7A3 [PMID 1348489, 1376926, 7534987, 8010975, 8954799, 10391915 and 11 more]; SLC7A5 [PMID 8010975, 12719981, 14770309, 14770310].
SLC6A6 catalyses a step that follows the step catalysed by SLC7A6 [PMID 8010975, 11546643, 12719981, 14770309, 14770310, 18195088]; SLC7A7 [PMID 8010975, 11546643, 12719981, 14770310, 18195088]; SLC7A9 [PMID 1324004, 2206910, 8010975, 12719981, 12811560, 15166008 and 3 more]; SLC8A2 [PMID 1324004, 2206910, 2484986, 8010975, 12406570, 12719981 and 4 more]; SLC9A1 [PMID 1324004, 2206910, 2536298, 2581505, 7631746, 7759094 and 11 more]; SLC9A2 [PMID 1324004, 2206910, 2536298, 2581505, 7631746, 7759094 and 11 more]; SLC9A3 [PMID 1324004, 2206910, 2536298, 2581505, 7631746, 7759094 and 11 more]; SLC9A4 [PMID 1324004, 2206910, 2536298, 2581505, 7631746, 7759094 and 11 more]; SLC9A7 [PMID 8010975, 11279194, 12719981, 15522866]; SLC9A8 [PMID 8010975, 11279194, 12719981, 15522866].
SLC6A6 catalyses a step that precedes the step catalysed by ACP2 [PMID 1324004, 2206910, 3741411, 6884990, 8010975, 10884298 and 8 more]; ACP3 [PMID 1324004, 2206910, 3741411, 6884990, 8010975, 10884298 and 8 more]; ACP5 [PMID 1324004, 2206910, 3741411, 6884990, 8010975, 10884298 and 8 more]; ACP6 [PMID 1324004, 2206910, 3741411, 6884990, 8010975, 10884298 and 8 more]; ALPG [PMID 1324004, 2206910, 3741411, 6884990, 8010975, 10884298 and 8 more]; ALPI [PMID 1324004, 2206910, 3741411, 6884990, 8010975, 10884298 and 8 more]; ALPL [PMID 1324004, 2206910, 3741411, 6884990, 8010975, 10884298 and 8 more]; ALPP [PMID 1324004, 2206910, 3741411, 6884990, 8010975, 10884298 and 8 more]; ATP1A1 [PMID 1324004, 2206910, 2430951, 2477373, 2559024, 2838329 and 18 more]; ATP1A2 [PMID 1324004, 2206910, 2430951, 2477373, 2559024, 2838329 and 18 more]; ATP1A3 [PMID 1324004, 2206910, 2430951, 2477373, 2559024, 2838329 and 18 more]; ATP1A4 [PMID 1324004, 2206910, 2430951, 2477373, 2559024, 2838329 and 18 more]; ATP1B1 [PMID 1324004, 2206910, 2430951, 2477373, 2559024, 2838329 and 18 more]; ATP1B2 [PMID 1324004, 2206910, 2430951, 2477373, 2559024, 2838329 and 18 more]; ATP1B3 [PMID 1324004, 2206910, 2430951, 2477373, 2559024, 2838329 and 18 more]; ATP1B4 [PMID 1324004, 2206910, 8010975, 8833915, 9159180, 10456317 and 5 more]; BAAT [PMID 1324004, 2206910, 8010975, 10884298, 11980911, 12719981 and 4 more]; CLTRN [PMID 12719981, 15632147, 18195088, 18400692, 19184091, 19657969]; FAM227B [PMID 448355, 487087, 1324004, 2206910, 15166008, 16956961 and 2 more]; GALK1 [PMID 448355, 487087, 1324004, 2206910, 15166008, 16956961 and 2 more]; PRDX6 [PMID 1324004, 2206910, 10753880, 12719981, 15166008, 16956961 and 2 more]; RRM1 [PMID 1324004, 2206910, 12719981, 14722772, 15166008, 16956961 and 2 more]; RRM2 [PMID 1324004, 2206910, 12719981, 14722772, 15166008, 16956961 and 2 more]; RRM2B [PMID 1324004, 2206910, 12719981, 14722772, 15166008, 16956961 and 2 more]; SLC10A2 [PMID 6469982, 7592981, 8132774, 9109432, 12719981, 12851823 and 1 more].
SLC6A6 catalyses a step that precedes the step catalysed by SLC12A1 [PMID 1324004, 2206910, 7629105, 8010975, 8640224, 10617769 and 7 more]; SLC12A3 [PMID 8528245, 8670281, 8812482, 12719981, 12739168]; SLC12A4 [PMID 1324004, 2206910, 8010975, 8663127, 10187864, 10347194 and 11 more]; SLC12A5 [PMID 1324004, 2206910, 8010975, 8663127, 10187864, 10347194 and 11 more]; SLC12A6 [PMID 1324004, 2206910, 8010975, 8663127, 10187864, 10347194 and 12 more]; SLC12A7 [PMID 1324004, 2206910, 8010975, 8663127, 10187864, 10347194 and 11 more]; SLC13A1 [PMID 1324004, 2206910, 8010975, 10811962, 11161786, 12719981 and 4 more]; SLC13A2 [PMID 1324004, 2206910, 8010975, 8946005, 8967342, 12177002 and 6 more]; SLC13A3 [PMID 1324004, 2206910, 8010975, 10099705, 10794676, 12719981 and 4 more]; SLC13A4 [PMID 1324004, 2206910, 8010975, 10535998, 12719981, 15166008 and 4 more]; SLC13A5 [PMID 1324004, 2206910, 8010975, 8946005, 8967342, 12177002 and 6 more]; SLC17A1 [PMID 1324004, 2206910, 8010975, 8815811, 12719981, 12750889 and 6 more]; SLC17A2 [PMID 1324004, 2206910, 8010975, 8815811, 12719981, 12750889 and 6 more]; SLC17A3 [PMID 1324004, 2206910, 8010975, 8815811, 12719981, 12750889 and 7 more]; SLC17A4 [PMID 1324004, 2206910, 8010975, 8815811, 12719981, 12750889 and 6 more]; SLC1A1 [PMID 12719981, 14530974]; SLC1A2 [PMID 12719981, 14530974]; SLC1A4 [PMID 11824937, 12719981, 14502423, 14530974]; SLC1A5 [PMID 12719981, 14530974]; SLC1A6 [PMID 12719981, 14530974]; SLC1A7 [PMID 12719981, 14530974]; SLC20A1 [PMID 1324004, 2206910, 8010975, 8815811, 12719981, 12750889 and 6 more]; SLC22A5 [PMID 10747860, 10891391, 10930503, 11133652, 11325958, 12719981 and 1 more]; SLC23A1 [PMID 1324004, 2206910, 8010975, 10471399, 10556483, 10556521 and 10 more]; SLC24A2 [PMID 1324004, 2206910, 8010975, 9478004, 10484410, 10662833 and 8 more].
SLC6A6 catalyses a step that precedes the step catalysed by SLC24A3 [PMID 1324004, 2206910, 8010975, 9478004, 10484410, 10662833 and 8 more]; SLC25A20 [PMID 10823827, 12719981]; SLC27A2 [PMID 1324004, 2206910, 8010975, 10479480, 12719981, 12856180 and 5 more]; SLC27A3 [PMID 1324004, 2206910, 8010975, 9878842, 12719981, 12856180 and 5 more]; SLC27A4 [PMID 1324004, 2206910, 8010975, 9878842, 12719981, 12856180 and 5 more]; SLC27A5 [PMID 1324004, 2206910, 8010975, 10479480, 12719981, 12856180 and 5 more]; SLC28A2 [PMID 12719981, 12856181]; SLC28A3 [PMID 12719981, 12856181]; SLC32A1 [PMID 1324004, 2206910, 12750892, 15166008, 15383652, 16956961 and 2 more]; SLC34A2 [PMID 1324004, 2206910, 8010975, 8815811, 12719981, 12750889 and 6 more]; SLC34A3 [PMID 1324004, 2206910, 8010975, 8815811, 12719981, 12750889 and 6 more]; SLC36A1 [PMID 12719981, 15345686, 17123464, 18195088, 18400692, 19074966]; SLC38A1 [PMID 1348489, 1376926, 7534987, 8954799, 10391915, 10747860 and 10 more]; SLC38A2 [PMID 1348489, 7534987, 8954799, 10747860, 10891391, 10930503 and 8 more]; SLC38A3 [PMID 1324004, 2206910, 8010975, 10823827, 12719981, 12845534 and 4 more]; SLC38A4 [PMID 1348489, 1376926, 7534987, 8954799, 10391915, 10747860 and 10 more]; SLC38A5 [PMID 1324004, 2206910, 8010975, 10823827, 12719981, 12845534 and 4 more]; SLC3A1 [PMID 12719981, 14770310]; SLC3A2 [PMID 1348489, 1376926, 7534987, 8954799, 10391915, 10891391 and 10 more]; SLC4A1 [PMID 1324004, 2206910, 11302728, 12027221, 12719981, 14722772 and 4 more]; SLC4A10 [PMID 1324004, 2206910, 8010975, 10362779, 12719981, 14722772 and 5 more]; SLC4A2 [PMID 1324004, 2206910, 11302728, 12027221, 12719981, 14722772 and 4 more]; SLC4A7 [PMID 1324004, 2206910, 8010975, 9235899, 9651366, 10347222 and 14 more]; SLC4A8 [PMID 1324004, 2206910, 8010975, 10362779, 12719981, 14722772 and 5 more]; SLC4A9 [PMID 1324004, 2206910, 8010975, 9235899, 9651366, 10347222 and 14 more].
SLC6A6 catalyses a step that precedes the step catalysed by SLC5A1 [PMID 1324004, 1372904, 2206910, 2490366, 7537337, 7789985 and 18 more]; SLC5A10 [PMID 1324004, 1372904, 1415574, 2206910, 7537337, 7789985 and 11 more]; SLC5A11 [PMID 1324004, 1372904, 2206910, 7537337, 7789985, 8010975 and 9 more]; SLC5A12 [PMID 1324004, 1372904, 1415574, 2206910, 7537337, 7789985 and 11 more]; SLC5A2 [PMID 1324004, 1372904, 1415574, 2206910, 7537337, 7789985 and 11 more]; SLC5A3 [PMID 1324004, 1372904, 1415574, 2206910, 2490366, 7537337 and 22 more]; SLC5A5 [PMID 1324004, 1372904, 2206910, 2490366, 7537337, 7789985 and 16 more]; SLC5A7 [PMID 1324004, 2206910, 8010975, 11027560, 11068039, 12675135 and 5 more]; SLC5A9 [PMID 1324004, 1372904, 1415574, 2206910, 7537337, 7789985 and 12 more]; SLC6A1 [PMID 1324004, 2206910, 8010975, 12719981, 15166008, 16956961 and 2 more]; SLC6A11 [PMID 1324004, 2206910, 8010975, 12719981, 15166008, 16956961 and 2 more]; SLC6A12 [PMID 1324004, 2206910, 8010975, 12719981, 15166008, 16956961 and 2 more]; SLC6A13 [PMID 1324004, 2206910, 8010975, 12719981, 15166008, 16956961 and 2 more]; SLC6A14 [PMID 1348489, 1376926, 7534987, 8954799, 10391915, 10747860 and 12 more]; SLC6A2 [PMID 1324004, 2206910, 8010975, 12719981, 15166008, 16956961 and 2 more]; SLC6A20 [PMID 12719981, 15632147, 18195088, 18400692, 19184091, 19657969]; SLC6A3 [PMID 1324004, 2206910, 8010975, 12719981, 15166008, 16956961 and 2 more]; SLC6A4 [PMID 1324004, 2206910, 8010975, 12719981, 15166008, 16956961 and 2 more]; SLC6A5 [PMID 1324004, 2206910, 8010975, 12719981, 15166008, 16956961 and 2 more]; SLC6A7 [PMID 1324004, 2206910, 8010975, 12719981, 15166008, 16956961 and 2 more]; SLC6A8 [PMID 1324004, 2206910, 8010975, 12719981, 15166008, 16956961 and 2 more]; SLC7A1 [PMID 1348489, 1376926, 7534987, 8954799, 10391915, 10747860 and 10 more]; SLC7A2 [PMID 1348489, 1376926, 7534987, 8954799, 10391915, 10747860 and 10 more]; SLC7A3 [PMID 1348489, 1376926, 7534987, 8954799, 10391915, 10747860 and 10 more]; SLC7A5 [PMID 12719981, 14770309, 14770310].
SLC6A6 catalyses a step that precedes the step catalysed by SLC7A6 [PMID 11546643, 12719981, 14770309, 14770310, 18195088]; SLC7A7 [PMID 11546643, 12719981, 14770310, 18195088]; SLC7A9 [PMID 1324004, 2206910, 12719981, 12811560, 15166008, 16956961 and 2 more]; SLC8A2 [PMID 1324004, 2206910, 2484986, 8010975, 12406570, 12719981 and 4 more]; SLC9A1 [PMID 1324004, 2206910, 2536298, 2581505, 7631746, 7759094 and 11 more]; SLC9A2 [PMID 1324004, 2206910, 2536298, 2581505, 7631746, 7759094 and 11 more]; SLC9A3 [PMID 1324004, 2206910, 2536298, 2581505, 7631746, 7759094 and 11 more]; SLC9A4 [PMID 1324004, 2206910, 2536298, 2581505, 7631746, 7759094 and 11 more]; SLC9A7 [PMID 1324004, 2206910, 8010975, 11279194, 11940519, 12719981 and 5 more]; SLC9A8 [PMID 1324004, 2206910, 8010975, 11279194, 12719981, 15166008 and 4 more].
SLC6A6 controls transport of the chemical Sodium [PMID 1324004, 2206910, 8010975, 12719981, 15166008, 16956961 and 2 more]; beta-alanine [PMID 1324004, 2206910, 15166008, 16956961, 18195088, 19074966]; chloride [PMID 1324004, 2206910, 8010975, 12719981, 15166008, 16956961 and 2 more]; taurine [PMID 1324004, 2206910, 8010975, 12719981, 15166008, 16956961 and 2 more].